H2A.Z histone-exchange complex p400/TIP60
Homo sapiens, CORUM

HeLa cell lines expressed H2A.Z (e-H2A.Z) histones fused to amino (N)-terminal double haemagglutinin (HA) and Flag tags.

Functions: DNA binding; chromatin remodeling
Cell line: HeLa cells
Purification: anti tag coimmunoprecipitation; cosedimentation through density gradient
Reference: PMID 24463511

Subunits (27):
- ACTL6A (actin like 6A): Actin-like protein 6A
- ANP32E (acidic nuclear phosphoprotein 32 family member E): Acidic leucine-rich nuclear phosphoprotein 32 family member E
- BRD8 (bromodomain containing 8): Bromodomain-containing protein 8
- DMAP1 (DNA methyltransferase 1 associated protein 1): DNA methyltransferase 1-associated protein 1
- EP400 (E1A binding protein p400): E1A-binding protein p400
- EPC1 (enhancer of polycomb 1): Enhancer of polycomb homolog 1
- EPC2 (enhancer of polycomb 2): Enhancer of polycomb homolog 2
- H2AZ1 (H2A.Z variant histone 1): Histone H2A.Z
- H2BC4 (H2B clustered histone 4): Histone H2B type 1-C/E/F/G/I
- H3C1 (H3 clustered histone 1): Histone H3.1
- H4C1 (H4 clustered histone 1): Histone H4
- ING3 (inhibitor of growth family member 3): Inhibitor of growth protein 3
- IPO9 (importin 9): Importin-9
- KAT5 (lysine acetyltransferase 5): Histone acetyltransferase KAT5
- MORF4L1 (mortality factor 4 like 1): Mortality factor 4-like protein 1
- MORF4L2 (mortality factor 4 like 2): Mortality factor 4-like protein 2
- MRGBP (MRG domain binding protein): MRG/MORF4L-binding protein
- PRKDC (protein kinase, DNA-activated, catalytic subunit): DNA-dependent protein kinase catalytic subunit
- RUVBL1 (RuvB like AAA ATPase 1): RuvB-like 1
- RUVBL2 (RuvB like AAA ATPase 2): RuvB-like 2
- SRCAP (Snf2 related CREBBP activator protein): Helicase SRCAP
- TRRAP (transformation/transcription domain associated protein): Transformation/transcription domain-associated protein
- VPS72 (vacuolar protein sorting 72 homolog): Vacuolar protein sorting-associated protein 72 homolog
- XRCC5 (X-ray repair cross complementing 5): X-ray repair cross-complementing protein 5
- XRCC6 (X-ray repair cross complementing 6): X-ray repair cross-complementing protein 6
- YEATS4 (YEATS domain containing 4): YEATS domain-containing protein 4
- ZNHIT1 (zinc finger HIT-type containing 1): Zinc finger HIT domain-containing protein 1
